Selenium
Ovis aries, Comparative Toxicogenomics Database, MeSH D012643

Selenium affects the expression of mRNA:
- FLT1, VEGFA (PMID 19933425)
